Pathway figure: Role of the cAMP/CREB pathway in intrinsic apoptosis
Paper: Potential role of the cAMP/PKA/CREB signalling pathway in hypoxic preconditioning and effect on propofol-induced neurotoxicity in the hippocampus of neonatal rats. Ruicong Guan, et al. Mol Med Rep. 2019 Aug;20(2):1837-1845. PMC6625379, Figure 1

Caption: Role of the cAMP/CREB pathway in intrinsic apoptosis. cAMP, cyclic adenosine monophosphate; CREB, cAMP response element-binding protein.
